S-6-methylthiohexylhydroximoyl-L-cysteine (cpd26632) in ModelSEED biochemistry

formula C10H20N2O3S2, charge 0, mass 280.0; SMILES CSCCCCC/C(=N/O)SC[C@H]([NH3+])C(=O)[O-]; InChIKey ZCCQXWKOMFKYNA-ILETWAPCSA-N

Synonyms: (E)-1-(L-cystein-S-yl)-N-hydroxy-omega-(methylsulfanyl)hexan-1-imine; (Z)-1-(L-cystein-S-yl)-N-hydroxy-omega-(methylsulfanyl)hexan-1-imine

MetaCyc CPDQT-407

Formed in:
- NADPH + O2 + H+ + L-Cysteine + 6-Methylthiohexanaldoxime => 2 H2O + NADP + S-6-methylthiohexylhydroximoyl-L-cysteine (rxn27037)
- H2O + 6-methylthiohexylhydroximoyl-cysteinylglycine <=> Glycine + S-6-methylthiohexylhydroximoyl-L-cysteine (rxn46896)
Consumed in:
- H2O + S-6-methylthiohexylhydroximoyl-L-cysteine => NH3 + Pyruvate + H+ + 6-methylthiohexylhydroximate (rxn27042, EC 4.4.1.-)